An enzyme

Reaction:
  [hydroxymethylglutaryl-CoA reductase (NADPH)] phosphate + H2O = [hydroxymethylglutaryl-CoA reductase (NADPH)] + phosphate

Reactions in KEGG:
  [Hydroxymethylglutaryl-CoA reductase (NADPH)] phosphate + H2O <=> [Hydroxymethylglutaryl-CoA reductase (NADPH)] + Orthophosphate (R04542)

Substrates:
  [hydroxymethylglutaryl-CoA reductase (NADPH)] phosphate; H2O

Products:
  [hydroxymethylglutaryl-CoA reductase (NADPH)]; phosphate

The enzyme described above: [hydroxymethylglutaryl-CoA reductase (NADPH)]-phosphatase
EC 3.1.3.47
Class: Hydrolases > Acting on ester bonds > Phosphoric-monoester hydrolases
Systematic name: [hydroxymethylglutaryl-CoA reductase (NADPH)]-phosphate phosphohydrolase
Also called: reductase phosphatase

Comment:
  Acts on the product of the reaction catalysed by EC 2.7.11.31 [hydroxymethylglutaryl-CoA reductase (NADPH)] kinase, simultaneously dephosphorylating and activating EC 1.1.1.34 hydroxymethylglutaryl-CoA reductase (NADPH).

History:
  EC 3.1.3.47 created 1984

References:
  Gil G and Hegardt FG. Some properties of purified 3-hydroxy-3-methylglutaryl coenzyme A reductase phosphatases from rat liver. Arch Biochem Biophys 214:192-8 (1982) PMID:6282220
  Gil G et al. Purification and properties of rat liver hydroxymethylglutaryl coenzyme A reductase phosphatases. Biochim Biophys Acta 663:211-21 (1981) PMID:6260210
